Automatic matches of the figure's words to Homo sapiens gene names (unchecked): TNF, CDK4, CDK2, E2F4, CCNB1

Caption: Schematic of 20S proteasome inhibitors and their targets. Most proteasome inhibitors (in red boxes) target the common β5 chymotrypsin-like site of the 20S CP as it is the most important active site for protein breakdown. MG132 is the first proteasome inhibitor developed. The first-in-class proteasome inhibitor bortezomib and other second-generation proteasome inhibitors were later developed with enhanced potency and specificity for more active sites. Functional inhibition of the proteasome results in activation of pro-apoptotic and suppression of oncogenic pathways
Paper: Mechanistic insights and the clinical prospects of targeted therapies for glioblastoma: a comprehensive review. Yating Shen, et al. Exp Hematol Oncol. 2024;13(NA). PMC11015656, F2
Pathway figure: 20S proteasome inhibitors and their targets
